Relations of Homo sapiens OR2V2 in Comparative Toxicogenomics Database, through Pathway Commons
Gene-to-gene relations here were derived automatically, often by joining two papers through a shared chemical. They need not mean that one gene acts on the other.

OR2V2 is affected by CGP 52608 [PMID 28238834]; benzo[a]pyrene [PMID 27901495]; butanal [PMID 26079696]; pentanal [PMID 26079696].
OR2V2 is in a complex with RORA.